Reaction: H2O + N-[(R)-3-Hydroxybutyryl]-L-glutamyl-L-leucyl-D-leucyl-L-valyl-6-aminohexanyl-L-leucyl-N-acetylcysteamine thioester <-> N-Acetylcysteamine + N-[(R)-3-Hydroxybutyryl]-L-glutamyl-L-leucyl-D-leucyl-L-valyl-6-aminohexanyl-L-leucine (SABIO-RK)

Bacillus subtilis: Thiolester hydrolases (EC 3.1.2), srfAD (Q08788). Source: Characterization of the surfactin synthetase C-terminal thioesterase domain as a cyclic depsipeptide synthase (PMID 12416979).
  - N-[(R)-3-Hydroxybutyryl]-L-glutamyl-L-leucyl-D-leucyl-L-valyl-6-aminohexanyl-L-leucyl-N-acetylcysteamine thioester + H2O => N-[(R)-3-Hydroxybutyryl]-L-glutamyl-L-leucyl-D-leucyl-L-valyl-6-aminohexanyl-L-leucine + N-Acetylcysteamine